Sulfate activation for sulfonation

Organism: Oryza sativa
Source: Plant Reactome R-OSA-1119529; GO: 3'-phosphoadenosine 5'-phosphosulfate biosynthetic process (GO:0050428)

Part of: Inorganic nutrients metabolism

The activation of inorganic sulfate to form PAPS is achieved by a two step process. Iin plants most of APS is used forthe biosynthesis of L-cysteine and L-methionine.

Steps in order:

Reaction 1: sulfate+ATP->diphosphate+adenosine 5'-phosphosulfate
Equation: ATP + SO4(2-) -> APS + diphosphate
Location: plastid stroma
Catalyst: sulfate adenylyltransferase, sulfate adenylyltransferase (ATP) activity (EC 2.7.7.4)
Where:
  SO4(2-) = sulfate
  APS = 5'-adenylyl sulfate(2-)
  sulfate adenylyltransferase = any of sulfate adenylyltransferase (LOC_OS03G53230.1) (Os03g0743900), sulfate adenylyltransferase (LOC_OS04G02050.1) (OsI_14602)
Leads to: step 2

Reaction 2: adnosine 5'-phosphosulfate+ATP->ADP+phosphoadenosine-5'-phosphosulfate
Equation: APS + ATP -> ADP + PAPS
Location: plastid stroma
Where:
  PAPS = 3'-phosphonato-5'-adenylyl sulfate(4-)

Members (1): Os03g0743900
Oryza sativa Indica Group genes: OsI_14602